# κ receptor
Class: G protein-coupled receptor
Family: Opioid receptors
Genes: human OPRK1; mouse Oprk1; rat Oprk1

Ligands:
- Endogenous: α-neoendorphin [PDYN|Pdyn|Pdyn] (agonist, full agonist; pIC50 10.0; mouse; PMID 8393575)
- Endogenous: α-neoendorphin [PDYN|Pdyn|Pdyn] (agonist, full agonist; pKi 8.9-10.0; rat; PMID 8240268, 8234341)
- Endogenous: α-neoendorphin [PDYN|Pdyn|Pdyn] (agonist, full agonist; pKi 8.3-10.2; human; PMID 7869844, 7624359)
- Endogenous: β-endorphin [POMC] (agonist, partial agonist; pKi 6.3-7.9; human; PMID 9686407, 7624359)
- Endogenous: β-neoendorphin [PDYN|Pdyn|Pdyn] (agonist, full agonist; pKi 7.9; human; PMID 7624359)
- Endogenous: β-neoendorphin [PDYN|Pdyn|Pdyn] (agonist, full agonist; pKi 9.1; rat; PMID 8234341)
- Endogenous: [Leu]enkephalin [PENK|Penk|Penk] (agonist, full agonist; pKi 6.0; rat; PMID 8234341)
- Endogenous: [Met]enkephalin [PENK|Penk|Penk] (agonist, full agonist; pKi 6.0; rat; PMID 8234341)
- Endogenous: dynorphin A [PDYN|Pdyn|Pdyn] (agonist, full agonist; pIC50 9.4; mouse; PMID 8393575)
- Endogenous: dynorphin A [PDYN|Pdyn|Pdyn] (agonist, full agonist; pKi 8.3-10.8; human; PMID 9686407, 7869844, 7624359, 9262330)
- Endogenous: dynorphin A [PDYN|Pdyn|Pdyn] (agonist, full agonist; pKi 10.0-10.3; rat; PMID 8240268, 8234341)
- Endogenous: dynorphin A-(1-13) [PDYN|Pdyn|Pdyn] (agonist, full agonist; pKi 9.9; rat; PMID 8234341)
- Endogenous: dynorphin A-(1-13) [PDYN|Pdyn|Pdyn] (agonist, full agonist; pKi 9.3-10.7; human; PMID 9686407)
- Endogenous: dynorphin A-(1-8) [PDYN|Pdyn|Pdyn] (agonist, full agonist; pKi 8.0-9.9; human; PMID 9686407, 7624359, 1967312)
- Endogenous: dynorphin A-(1-8) [PDYN|Pdyn|Pdyn] (agonist, full agonist; pIC50 9.7; mouse; PMID 8393575)
- Endogenous: dynorphin B [PDYN|Pdyn|Pdyn] (agonist, full agonist; pKi 9.5; rat; PMID 8234341)
- Endogenous: dynorphin B [PDYN|Pdyn|Pdyn] (agonist, full agonist; pIC50 10.0; mouse; PMID 8393575)
- Endogenous: dynorphin B [PDYN|Pdyn|Pdyn] (agonist, partial agonist; pKi 8.1-9.9; human; PMID 9686407, 7624359)
- Approved drug: (-)-pentazocine (agonist, partial agonist; pKi 7.8-8.6; human; PMID 9686407, 9262330)
- Approved drug: anrikefon (agonist; pEC50 10.9; human)
- Approved drug: butorphanol (agonist, partial agonist; pKi 9.9; human; PMID 18674902)
- Approved drug: difelikefalin (agonist, selective; pEC50 9.8; human)
- Approved drug: difelikefalin (agonist, selective; pEC50 10.3; mouse)
- Approved drug: fentanyl (agonist, partial agonist; pKi 7.1; human; PMID 9686407)
- Approved drug: hydrocodone (agonist; pKi 6.6; human; PMID 22439881)
- Approved drug: hydromorphone (agonist; pKi 8.6; human; PMID 19282177)
- Approved drug: morphine (agonist, partial agonist; pKi 6.7-7.0; rat; PMID 8240267, 8234341)
- Approved drug: morphine (agonist, partial agonist; pKi 7.3; human; PMID 9686407)
- Approved drug: nalbuphine (agonist, full agonist; pIC50 7.4; mouse; PMID 8393575)
- Approved drug: nalbuphine (agonist, full agonist; pKi 7.4-7.5; human; PMID 9262330)
- Approved drug: nalfurafine (agonist, full agonist; pKd 10.1; human; PMID 15383632, 33834276)
- Approved drug: nalorphine (agonist, partial agonist; pKi 7.9-9.1; human; PMID 9686407, 9262330)
- Approved drug: pethidine (agonist; pIC50 5.6; human; PMID 11585443)
- Approved drug: tramadol (agonist, non-selective; pKi 7.8; human; PMID 19282177)
- Approved drug: alvimopan (antagonist; pKi 7.0; human; PMID 18313920)
- Approved drug: buprenorphine (antagonist; pKi 9.1-10.2; human; PMID 9686407, 9262330)
- Approved drug: methylnaltrexone (antagonist; pKi 8.2; human; PMID 19282177)
- Approved drug: nalmefene (antagonist; pKi 9.5; human; PMID 9686407)
- Approved drug: naloxone (antagonist; pKi 7.7-8.0; rat; PMID 8240267, 8240268, 8234341)
- Approved drug: naloxone (antagonist; pIC50 8.3; mouse; PMID 8393575)
- Approved drug: naloxone (antagonist; pKi 7.6-8.6; human; PMID 9686407, 7869844, 7624359, 9262330)
- Approved drug: naltrexone (antagonist; pKi 8.4-9.4; human; PMID 9686407, 7624359)
- Approved drug: naltrexone (antagonist; pIC50 9.2; mouse; PMID 8393575)
- Approved drug: samidorphan (antagonist; pKi 9.6; human; PMID 15808478)
- β-endorphin [POMC] (agonist, full agonist; pKi 6.8; rat; PMID 8234341)
- β-endorphin [POMC] (agonist, partial agonist; pIC50 7.4; mouse; PMID 8393575)
- (-)-bremazocine (agonist, full agonist; pIC50 9.5; mouse; PMID 8393575)
- (-)-bremazocine (agonist, partial agonist; pKi 10.5; human; PMID 9686407)
- (-)-cyclazocine (agonist, partial agonist; pKi 10.0; human; PMID 9686407)
- (-)-methadone (agonist, partial agonist; pKi 6.5; human; PMID 9686407)
- ADL5747 (agonist; pKi 7.6; human; PMID 19694468)
- ADL5859 (agonist; pKi 7.4; human; PMID 18788723)
- AR-M1000390 (agonist; pIC50 5.1; human)
- BU08028 (agonist; pKi 8.2; human; PMID 21177476)
- BW373U86 (agonist; pKi 7.5; rat; PMID 8246159)
- BW373U86 (agonist; pKi 6.9; human; PMID 18788723)
- DAMGO (agonist, partial agonist; pKi 6.5; human; PMID 9686407)
- DAMGO (agonist, partial agonist; pKi 5.9; rat; PMID 8234341)
- E2078 (agonist, full agonist; pKi 8.8; rat; PMID 8234341)
- E2078 (agonist, full agonist; pKi 9.1; human; PMID 9918595)
- GR 89696 (agonist, full agonist; pKi 9.7; human; PMID 11786275)
- HS665 (agonist, full agonist, selective; pEC50 8.4; human; PMID 23134120)
- HS665 (agonist, full agonist, selective; pKi 9.3; human; PMID 23134120)
- ICI 204448 (agonist, full agonist; pKi 8.8; rat; PMID 8240267)
- ICI 204448 (agonist, full agonist; pIC50 8.2; mouse; PMID 8393575)
- ICI-199441 (agonist; pKi 10.4; human; PMID 15713370)
- MP1104 (agonist; pKi 9.5; human; PMID 29307491)
- SCH221510 (agonist; pKi 6.9; human; PMID 18492950)
- SR16835 (agonist; pKi 6.2; human; PMID 19773529)
- U50488 (agonist, selective; pKi 7.8-9.7; human; PMID 9686407, 7869844, 7624359, 9262330, 6129321, 14718611)
- U50488 (agonist, partial agonist; pKi 8.2-8.7; rat; PMID 8240267, 8240268, 8234341)
- U50488 (agonist, partial agonist; pIC50 9.0; mouse; PMID 8393575)
- U69593 (agonist, full agonist; pKi 8.0-8.7; rat; PMID 8240267, 8234341)
- U69593 (agonist, full agonist; pIC50 8.6; mouse; PMID 8393575)
- U69593 (agonist, full agonist, selective; pKi 9.5; human; PMID 9686407, 2986999)
- UFP-512 (agonist; pKi 6.7; human; PMID 18069089)
- [3H]U69593 (agonist, full agonist; pKd 8.7-8.8; human; PMID 7624359, 2986999)
- [3H]enadoline (agonist, full agonist; human; PMID 11239918)
- [D-Ala2,F5,Phe4]dynorphin-(1-13)-NH2 (agonist, full agonist; pIC50 7.7; mouse; PMID 8393575)
- [D-Ala2,F5,Phe4]dynorphin-(1-17)-NH2 (agonist, full agonist; pIC50 9.7; mouse; PMID 8393575)
- [Met5]dynorphin-(1-17) (agonist, full agonist; pIC50 9.2; mouse; PMID 8393575)
- asimadoline (agonist; pKi 9.0; guinea pig)
- bilorphin (agonist; pKi 6.1; human; PMID 31611414)
- carfentanil (agonist; pKi 7.4; guinea pig; PMID 1310142)
- cebranopadol (agonist; pKi 8.6; human; PMID 24713140)
- cebranopadol (agonist; pKi 7.2; rat; PMID 24713140)
- compound 3 [PMID: 23134120] (agonist, partial agonist; pKi 8.2; human; PMID 23134120)
- compound 3 [PMID: 23134120] (agonist, partial agonist; pEC50 7.5; human; PMID 23134120)
- dihydromorphine (agonist, partial agonist; pKi 7.1; human; PMID 9686407)
- dynorphin-(1-11) (agonist, full agonist; pKi 9.7; human; PMID 9686407)
- dynorphin-(1-17)-NH2 (agonist, full agonist; pIC50 9.7; mouse; PMID 8393575)
- enadoline (agonist, full agonist, selective; pKd 8.6-9.2; human; PMID 8863844)
- enadoline (agonist, full agonist, selective; pKi 9.6; human; PMID 14613319, 2178014)
- ethylketocyclazocine (agonist, full agonist; pIC50 9.0; mouse; PMID 8393575)
- ethylketocyclazocine (agonist, full agonist; pKi 10.0; human; PMID 9686407)
- ethylketocyclazocine (agonist, full agonist; pKi 8.8; rat; PMID 8234341)
- ethylketocyclazocine (agonist, full agonist; pKd 9.4; human; PMID 9686407, 9262330)
- etonitazene (agonist, partial agonist; pKi 6.9; human; PMID 9686407)
- etorphine (agonist, full agonist; pKi 9.7; human; PMID 9686407)
- naloxone benzoylhydrazone (agonist, partial agonist; pKi 9.5; human; PMID 9686407)
- normorphine (agonist, full agonist; pKi 7.8; human; PMID 9686407)
- probe 1.1 [PMID: 24187130] (agonist, selective; pKi 9.6; human; PMID 24187130)
- probe 1.1 [PMID: 24187130] (agonist, biased agonist, selective; pEC50 5.4; human; PMID 24187130)
- probe 1.1 [PMID: 24187130] (agonist, biased agonist, selective; pEC50 7.5; human; PMID 24187130)
- probe 2.1 [PMID: 24187130] (agonist, selective; pKi 9.5; human; PMID 24187130)
- probe 2.1 [PMID: 24187130] (agonist, biased agonist, selective; pEC50 7.1; human; PMID 24187130)
- probe 2.1 [PMID: 24187130] (agonist, biased agonist, selective; pEC50 5.0; human; PMID 24187130)
- salvinorin A (agonist, full agonist, selective; pKi 7.8-8.7; human; PMID 12192085, 15869877)
- spiradoline (agonist, full agonist; pKi 9.0; rat; PMID 8240267)
- spiradoline (agonist, full agonist; pIC50 9.0; mouse; PMID 8393575)
- tifluadom (agonist, full agonist; pKi 8.8; human; PMID 9262330)
- β-FNA (antagonist; pKi 9.7; human; PMID 9686407)
- (+)-naloxone (antagonist; pKi 4.7; rat; PMID 8234341)
- 5'-guanidinonaltrindole (antagonist, selective; pKi 9.7-9.9; human; PMID 10822054, 10893314)
- AT-076 (antagonist; pKi 8.9; human; PMID 9686407, 25635572)
- BNTX (antagonist; pKi 8.4; human; PMID 9686407)
- JDTic (antagonist, selective; pKi 9.0-9.4; human; PMID 25635572, 11495579, 23976952)
- JDTic (antagonist, selective; pKi 11.2; human; PMID 11495579)
- NFP (antagonist; pKi 8.3; human; PMID 30608693)
- [3H]diprenorphine (antagonist; pKd 9.1; human; PMID 7624359, 1313812)
- aticaprant (antagonist, selective; pKB 9.1; human; PMID 24071566)
- aticaprant (antagonist, selective; pKi 9.1; human; PMID 24071566)
- diprenorphine (antagonist; pKi 9.6-9.7; human; PMID 9686407, 7869844, 9262330)
- naltriben (antagonist; pKi 8.4; human; PMID 9686407)
- naltrindole (antagonist; pIC50 7.4; mouse; PMID 8393575)
- naltrindole (antagonist; pKi 7.9; rat; PMID 8240268)
- naltrindole (antagonist; pKi 8.0; human; PMID 9686407)
- navacaprant (antagonist, selective; pIC50 9.1; human; PMID 30707578)
- nor-binaltorphimine (antagonist, selective; pKi 8.9-11.0; human; PMID 9686407, 7869844, 7624359, 9262330, 2444704)
- nor-binaltorphimine (antagonist; pIC50 8.9; mouse; PMID 8393575)
- nor-binaltorphimine (antagonist; pKi 9.6-10.7; rat; PMID 8240267, 8240268, 8234341)
- quadazocine (antagonist; pKi 9.7; human; PMID 9686407)
- zyklophin (antagonist, selective; pKi 7.5; human; PMID 15999987)
- zyklophin (antagonist, selective; pKB 7.1; human; PMID 15999987)
- compound 16 [PMID: 31498617] (binding; pKi 4.9; human; PMID 31498617)

Rank order of potency: big dynorphin, dynorphin A (Human)
Rank order of potency: big dynorphin, dynorphin A (Mouse)
Rank order of potency: big dynorphin, dynorphin A (Rat)